HOXC11 (homeobox C11)
Homo sapiens, CollecTRI

Content: signed transcription factor to target gene interactions collected from curated and text-mined resources

Activated targets (2):
- LCT (lactase): DoRothEA-A, ExTRI, GEREDB, GOA, HTRI, TRRUST; PMID 9582375
- S100B (S100 calcium binding protein B): ExTRI, GEREDB, SIGNOR, TRRUST; PMID 17488478, 20145129, 21654685

Repressed targets (1):
- PAWR (pro-apoptotic WT1 regulator): ExTRI, NTNU curated; PMID 24648347

Targets with no sign in the literature, counted as activated by default (1):
- CD24 (CD24 molecule): ExTRI; PMID 24648347
